RIC1: pathway-derived functional interactions
Reactome functional interaction network. Organism: Homo sapiens.

RIC1 acts on [catalysis, same complex, shared input] RAB6A.
RIC1 acts on [catalysis] CHM, CHML, GDI1, GDI2.
RIC1 is acted on by [activation] RAB43.
RIC1 is functionally linked, without direction, to [same complex, shared input] ARFRP1, ARL1, COG1, COG2, COG3, COG4, COG5, COG6, COG7, COG8, GCC1, GCC2, GOLGA1, GOLGA4, RAB33B, STX16, STX6, SYS1, TMF1, VAMP4, VPS51, VPS52, VPS53, VPS54, VTI1A.
RIC1 is functionally linked, without direction, to [same complex] RGP1.